Krt27 (MGI:MGI:1339999)
GO-CAM causal activity model. Organism: Mus musculus.

Annotated activities:
- Krt27 acts causally upstream of or within hair follicle morphogenesis [mutant phenotype: PMID 17920809]